Curated chemical-gene interactions, Comparative Toxicogenomics Database
Organism: Mus musculus

Effects on cell and tissue processes:
- [tributyltin results in increased glycogen metabolic process] which results in increased abundance of the compound, in Liver (PMID 31306684)
- benzyloxycarbonyl-valyl-alanyl-aspartyl-fluoromethane inhibits the reaction [[[triptolide co-treated with Lipopolysaccharides] affects regulation of glycogen metabolic process] which results in decreased abundance of the compound], in Liver (PMID 30633930)
- necrostatin-1 inhibits the reaction [[[triptolide co-treated with Lipopolysaccharides] affects regulation of glycogen metabolic process] which results in decreased abundance of the compound], in Liver (PMID 30633930)
- [[triptolide co-treated with Lipopolysaccharides] affects regulation of glycogen metabolic process] which results in decreased abundance of the compound, in Liver (PMID 30633930)
- [triptolide affects regulation of metabolic process] which results in decreased abundance of the compound, in Liver (PMID 32835833)

Compound: Liver Glycogen (MeSH D008112)
